allantoin degradation to ureidoglycolate II (ammonia producing)

3 reactions in ModelSEED biochemistry, ordered through shared intermediates.

1. (S)(+)-Allantoin amidohydrolase (rxn15334): H2O + (S)(+)-Allantoin <=> H+ + Allantoate. EC 3.5.2.5
2. allantoate amidinohydrolase (decarboxylating) (rxn01747): H2O + 2 H+ + Allantoate => CO2 + NH3 + Ureidoglycine. EC 3.5.3.9
3. Ureidoglycine aminohydrolase (rxn03842): H2O + Ureidoglycine => NH3 + Ureidoglycolate. EC 3.5.3.-, 3.5.3.26

Classes: Allantoin Degradation; Amine and Polyamine Degradation; Degradation/Utilization/Assimilation

Contained in: allantoin degradation to glyoxylate II; allantoin degradation to glyoxylate III; superpathway of allantoin degradation in plants; allantoin degradation IV (anaerobic)